Pathway figure: Drug Discovery of DKK1 Inhibitors
Paper: Drug Discovery of DKK1 Inhibitors. Hewen Jiang, et al. Front Pharmacol. 2022;13:847387. PMC8959454, F1
Possible Homo sapiens genes, matched automatically to the figure's text: DKK1, CTNNB1, APC, CKAP4, ATF2, JUN, RHOA
Possible Mus musculus genes, matched automatically to the figure's text: Dkk1, Ctnnb1, Apc, Ckap4, am, Atf2, Jun, Rhoa

Caption: The DKK1-involved signaling pathways. (A) DKK1-mediated inhibition of canonical Wnt signaling. DKK1 inhibits β-catenin-dependent Wnt signaling by binding to the LRP5/6 co-receptor and blocking Wnt binding, which results in β-catenin degradation. (B) DKK1-mediated activation of PI3K/Akt signaling. Binding of DKK1 to the CKAP4 receptor activates PI3K/Akt signaling and stimulates cell proliferation. When DKK1 binds to both LRP6 and CKAP4, cell proliferation is further promoted compared with binding of CKAP4 alone. (C) DKK1 activation of JNK pathway. The competitive binding of DKK1 to LRP5/6 shifts Fz receptors to the JNK pathway. Dvl, Dishevelled; Axin, axis inhibition protein; APC, adenomatous polyposis coli; GSK-3β, glycogen synthase kinase 3β; CK1α, casein kinase 1α; TCF, T-cell factor; LEF, lymphocyte-enhancer-binding factor; CKAP4, cytoskeleton associated protein 4; PI3K, phosphoinositide 3-kinase (consisted of p85 and p110 subunits); AKT, protein kinase B; ROR/RYK, receptor-like tyrosine kinase; Rac, Rac family Small GTPase; JNK, Jun N-terminal kinase; ATF2, activating transcription factor 2; RhoA, RAS homolog gene-family member A; Rock, Rho-associated coiled-coil-containing protein kinase.
